Organism: Homo sapiens
Source: Lambert2018, tfcat annot

Members (2):
1. EVX2, HSBP1

Category: Indeterminate - There is no evidence for or against this genes role as a TF;Transactivation